4-cumylphenol
Xenopus laevis, Comparative Toxicogenomics Database, MeSH C516284

Interactions in context:
- 4-cumylphenol inhibits the reaction [[6-fluorotestosterone co-treated with Norgestrel] binds to and results in increased activity of AR.L protein] (PMID 33049310)
- 4-cumylphenol binds to and results in increased activity of ESR1.L protein (PMID 33049310)
- 4-cumylphenol binds to and results in increased activity of ESR2.L protein (PMID 33049310)
